(D/LGalA)2 (D/LRha)2
KEGG glycan G08549

Properties
- Mass: 662.6
- Composition: (D/LGalA)2 (D/LRha)2

Cross-references
- CCSD
- GlyTouCan: G93985AQ
- JCGGDB: JCGG-STR027821
